Reaction: thiamine diphosphate + [Dihydrolipoyllysine-residue succinyltransferase] S-succinyldihydrolipoyllysine = 3-carboxy-1-hydroxypropylthiamine diphosphate + Enzyme N6-(lipoyl)lysine
Not balanced or not checked.

The same reaction in each source database:
- ModelSEED: 3-Carboxy-1-hydroxypropyl-ThPP + Enzyme N6-(lipoyl)lysine = TPP + [Dihydrolipoyllysine-residue succinyltransferase] S-succinyldihydrolipoyllysine

Names: 2-oxoglutarate dehydrogenase E1 component, putative / oxoglutarate decarboxylase, putative / alpha-ketoglutaric dehydrogenase, putative; R_R03316N_m; oxoglutarate dehydrogenase (succinyl-transferring)
EC numbers: 1.2.4.2 (oxoglutarate dehydrogenase (succinyl-transferring))
Source identifiers: ModelSEED rxn31243
MetaNetX MNXR179708
